# Allantoinase (DAL1, YIR027C, UniProt P32375)

Organism: Saccharomyces cerevisiae S288C
EC: 3.5.2.5
Location: Cytoplasmic
General function: Involved in allantoinase activity
Specific function: Utilization of purines as secondary nitrogen sources, when primary sources are limiting

## Pathways
Purine metabolism (ec00230)

## Reactions
water + Allantoin <=> Allantoic acid + hydron

## Metabolites
Allantoic acid; Allantoin; hydron; water

## Gene Ontology
Function: catalytic activity; nuclease activity; endonuclease activity; endodeoxyribonuclease activity; binding; endodeoxyribonuclease activity, producing 5'-phosphomonoesters; ion binding; allantoinase activity; cation binding; metal ion binding; transition metal ion binding; zinc ion binding; hydrolase activity; hydrolase activity, acting on carbon-nitrogen (but not peptide) bonds; hydrolase activity, acting on ester bonds; hydrolase activity, acting on carbon-nitrogen (but not peptide) bonds, in cyclic amides
Process: allantoin catabolic process; metabolic process; nitrogen compound metabolic process; amine metabolic process; allantoin metabolic process

## References
PMID 1803816, PMID 9169870